phosphoric acid
Mus musculus, Comparative Toxicogenomics Database, MeSH C030242

Interactions in context:
- [1-Methyl-3-isobutylxanthine co-treated with butylbenzyl phthalate co-treated with INS protein] results in increased abundance of phosphoric acid analog (PMID 26820058)
- [1-Methyl-3-isobutylxanthine co-treated with Dexamethasone co-treated with INS protein] results in decreased abundance of phosphoric acid analog (PMID 26820058)
- [1-Methyl-3-isobutylxanthine co-treated with Dexamethasone co-treated with INS protein] results in increased abundance of phosphoric acid analog (PMID 26820058)
